Pathway figure: Synthesis and Function of Membrane Phosphoinositides in Budding Yeast, Saccharomyces cerevisiae
Paper: Synthesis and Function of Membrane Phosphoinositides in Budding Yeast, Saccharomyces cerevisiae. Thomas Strahl, et al. Biochim Biophys Acta. ;1771(3):353-404. PMC1868553, F11
Possible Homo sapiens genes, matched automatically to the figure's text: PIK3R4, FIG4, PIK3C3, VAC14, SLC29A3, SACM1L, PIKFYVE, WIPI1

Caption: Fab1 acts in concert with its activators Vac7 and Vac14 at vacuolar/endosomal membranes, where it converts PtdIns[]P generated by Vps34 to PtdIns[,]P2. This process is temporarily upregulated during conditions of hyperosmotic stress, in a manner that also requires the PtdIns[,]P2-specific phosphatase . The downstream effectors of PtdIns[,]P2 include Ent3 and Ent5, as well as Atg18 and function in the regulation of vacuole acidification, the MVB pathway and vacuole to MVB membrane retrieval.
